# IL-20 receptor-IL-20 complex

Organism: Homo sapiens
Source: CORUM
Cell line: in vitro
Purification: molecular sieving; x-ray crystallography
Reference: PMID 22232181

Subunits (3):
- IL20 (interleukin 20): Interleukin-20
- IL20RA (interleukin 20 receptor subunit alpha): Interleukin-20 receptor subunit alpha
- IL20RB (interleukin 20 receptor subunit beta): Interleukin-20 receptor subunit beta

Synonyms: IL-20Ralpha/beta receptor-IL-20 complex; Interleukin-20Ralpha/beta receptor-interleukin-20 complex; IL20-IL20Ralpha/beta complex; IL20-IL20RA-IL20RB complex; IL20-IL20R1-IL20R2 ternary complex; IL-20-IL-20Ralpha/beta complex; IL-20-IL-20R1-IL-20R2 complex
Functions: immune response; cytokine-mediated signaling pathway; response to cytokine
Disease: Dysregulated IL-20 signaling has been shown to contribute to the pathogenesis of human psoriasis. IL-20 is upregulated in samples derived from synovial membranes of rheumatoid arthritis patients.
